Organism: Campylobacter jejuni subsp. jejuni serotype O:6 (strain 81116 / NCTC 11828)

Member: Glycerol-3-phosphate dehydrogenase [NAD(P)+], gene gpsA (C8J_1140), UniProt A8FMQ2, EC 1.1.1.94
  dihydroxyacetone phosphate + NADH + H(+) => sn-glycerol 3-phosphate + NAD(+) [RHEA:11092]
  dihydroxyacetone phosphate + NADPH + H(+) => sn-glycerol 3-phosphate + NADP(+) [RHEA:11096]
  Location: Cytoplasm
  Evidence for the pathway: by sequence model

Pathway: glycerophospholipid metabolism (membrane lipid metabolism) in Campylobacter jejuni subsp. jejuni serotype O:6 (strain 81116 / NCTC 11828).
